# RAM1, protein farnesyltransferase (Saccharomyces cerevisiae S288c)

Lipid-related gene in the LIPID MAPS Proteome Database (LMP007396). Gene ID 851468. UniProt P22007.

Synonyms: DPR1; FUS8; SCG2; SGP2; STE16
EC Number: 2.5.1.58
Catalytic Activity: Farnesyl diphosphate + protein-cysteine = S- farnesyl protein + diphosphate.
Cofactor: Name=Zn(2+); Xref=ChEBI:CHEBI:29105; Evidence={ECO:0000250}; Note=Binds 1 zinc ion per subunit. {ECO:0000250};
Cofactor: Name=Zn(2+); Xref=ChEBI:CHEBI:29105; Evidence= ; Note=Binds 1 zinc ion per subunit. ;
Function: Catalyzes the transfer of a farnesyl moiety from farnesyl diphosphate to a cysteine at the fourth position from the C-terminus of several proteins such as a-factor and RAS. The beta subunit is responsible for peptide-binding.
Similarity: Belongs to the protein prenyltransferase subunit beta family
Similarity: Belongs to the protein prenyltransferase subunit beta family. {ECO:0000305}.
Similarity: Contains 5 PFTB repeats
Similarity: Contains 5 PFTB repeats. {ECO:0000305}.
Subunit: Heterodimer of an alpha and a beta subunit.
KEGG pathways: Terpenoid backbone biosynthesis
GO function: protein farnesyltransferase activity (IDA); zinc ion binding (ISS)
GO process: protein farnesylation (IDA); regulation of cell proliferation (IEA)
GO component: protein farnesyltransferase complex (IDA)
Domains: Prenyltransferase/squalene oxidase; Protein farnesyltransferase subunit beta; Terpenoid cyclases/protein prenyltransferase alpha-alpha toroid